# ICD-10 International Classification of Diseases (part 5 of 14)
KEGG BRITE hierarchy br08410

9. Diseases of the circulatory system (I00-I99)
    I52.1  Other heart disorders in other infectious and parasitic diseases classified elsewhere
    I52.8  Other heart disorders in other diseases classified elsewhere
I60-I69  Cerebrovascular diseases
  I60  Subarachnoid haemorrhage
    I60.0  Subarachnoid haemorrhage from carotid siphon and bifurcation
    I60.1  Subarachnoid haemorrhage from middle cerebral artery
    I60.2  Subarachnoid haemorrhage from anterior communicating artery
    I60.3  Subarachnoid haemorrhage from posterior communicating artery
    I60.4  Subarachnoid haemorrhage from basilar artery
    I60.5  Subarachnoid haemorrhage from vertebral artery
    I60.6  Subarachnoid haemorrhage from other intracranial arteries
    I60.7  Subarachnoid haemorrhage from intracranial artery, unspecified
    I60.8  Other subarachnoid haemorrhage
    I60.9  Subarachnoid haemorrhage, unspecified
  I61  Intracerebral haemorrhage
    I61.0  Intracerebral haemorrhage in hemisphere, subcortical
    I61.1  Intracerebral haemorrhage in hemisphere, cortical
    I61.2  Intracerebral haemorrhage in hemisphere, unspecified
    I61.3  Intracerebral haemorrhage in brain stem
    I61.4  Intracerebral haemorrhage in cerebellum
    I61.5  Intracerebral haemorrhage, intraventricular
    I61.6  Intracerebral haemorrhage, multiple localized
    I61.8  Other intracerebral haemorrhage
    I61.9  Intracerebral haemorrhage, unspecified
  I62  Other nontraumatic intracranial haemorrhage
    I62.0  Subdural haemorrhage (acute)(nontraumatic)
    I62.1  Nontraumatic extradural haemorrhage
    I62.9  Intracranial haemorrhage (nontraumatic), unspecified
  I63  Cerebral infarction
    I63.0  Cerebral infarction due to thrombosis of precerebral arteries
    I63.1  Cerebral infarction due to embolism of precerebral arteries
    I63.2  Cerebral infarction due to unspecified occlusion or stenosis of precerebral arteries
    I63.3  Cerebral infarction due to thrombosis of cerebral arteries
    I63.4  Cerebral infarction due to embolism of cerebral arteries
    I63.5  Cerebral infarction due to unspecified occlusion or stenosis of cerebral arteries
    I63.6  Cerebral infarction due to cerebral venous thrombosis, nonpyogenic
    I63.8  Other cerebral infarction
    I63.9  Cerebral infarction, unspecified
  I64  Stroke, not specified as haemorrhage or infarction
  I65  Occlusion and stenosis of precerebral arteries, not resulting in cerebral infarction
    I65.0  Occlusion and stenosis of vertebral artery
    I65.1  Occlusion and stenosis of basilar artery
    I65.2  Occlusion and stenosis of carotid artery
    I65.3  Occlusion and stenosis of multiple and bilateral precerebral arteries
    I65.8  Occlusion and stenosis of other precerebral artery
    I65.9  Occlusion and stenosis of unspecified precerebral artery
  I66  Occlusion and stenosis of cerebral arteries, not resulting in cerebral infarction
    I66.0  Occlusion and stenosis of middle cerebral artery
    I66.1  Occlusion and stenosis of anterior cerebral artery
    I66.2  Occlusion and stenosis of posterior cerebral artery
    I66.3  Occlusion and stenosis of cerebellar arteries
    I66.4  Occlusion and stenosis of multiple and bilateral cerebral arteries
    I66.8  Occlusion and stenosis of other cerebral artery
    I66.9  Occlusion and stenosis of unspecified cerebral artery
  I67  Other cerebrovascular diseases
    I67.0  Dissection of cerebral arteries, nonruptured
    I67.1  Cerebral aneurysm, nonruptured
    I67.2  Cerebral atherosclerosis
    I67.3  Progressive vascular leukoencephalopathy
    I67.4  Hypertensive encephalopathy
    I67.5  Moyamoya disease
    I67.6  Nonpyogenic thrombosis of intracranial venous system
    I67.7  Cerebral arteritis, not elsewhere classified
    I67.8  Other specified cerebrovascular diseases
    I67.9  Cerebrovascular disease, unspecified
  I68  Cerebrovascular disorders in diseases classified elsewhere
    I68.0  Cerebral amyloid angiopathy
    I68.1  Cerebral arteritis in infectious and parasitic diseases classified elsewhere
    I68.2  Cerebral arteritis in other diseases classified elsewhere
    I68.8  Other cerebrovascular disorders in diseases classified elsewhere
  I69  Sequelae of cerebrovascular disease
    I69.0  Sequelae of subarachnoid haemorrhage
    I69.1  Sequelae of intracerebral haemorrhage
    I69.2  Sequelae of other nontraumatic intracranial haemorrhage
    I69.3  Sequelae of cerebral infarction
    I69.4  Sequelae of stroke, not specified as haemorrhage or infarction
    I69.8  Sequelae of other and unspecified cerebrovascular diseases
I70-I79  Diseases of arteries, arterioles and capillaries
  I70  Atherosclerosis
    I70.0  Atherosclerosis of aorta
    I70.1  Atherosclerosis of renal artery
    I70.2  Atherosclerosis of arteries of extremities
    I70.8  Atherosclerosis of other arteries
    I70.9  Generalized and unspecified atherosclerosis
  I71  Aortic aneurysm and dissection
    I71.0  Dissection of aorta [any part]
    I71.1  Thoracic aortic aneurysm, ruptured
    I71.2  Thoracic aortic aneurysm, without mention of rupture
    I71.3  Abdominal aortic aneurysm, ruptured
    I71.4  Abdominal aortic aneurysm, without mention of rupture
    I71.5  Thoracoabdominal aortic aneurysm, ruptured
    I71.6  Thoracoabdominal aortic aneurysm, without mention of rupture
    I71.8  Aortic aneurysm of unspecified site, ruptured
    I71.9  Aortic aneurysm of unspecified site, without mention of rupture
  I72  Other aneurysm and dissection
    I72.0  Aneurysm and dissection of carotid artery
    I72.1  Aneurysm and dissection of artery of upper extremity
    I72.2  Aneurysm and dissection of renal artery
    I72.3  Aneurysm and dissection of iliac artery
    I72.4  Aneurysm and dissection of artery of lower extremity
    I72.5  Aneurysm and dissection of other precerebral arteries
    I72.8  Aneurysm and dissection of other specified arteries
    I72.9  Aneurysm and dissection of unspecified site
  I73  Other peripheral vascular diseases
    I73.0  Raynaud syndrome
    I73.1  Thromboangiitis obliterans [Buerger]
    I73.8  Other specified peripheral vascular diseases
    I73.9  Peripheral vascular disease, unspecified
  I74  Arterial embolism and thrombosis
    I74.0  Embolism and thrombosis of abdominal aorta
    I74.1  Embolism and thrombosis of other and unspecified parts of aorta
    I74.2  Embolism and thrombosis of arteries of upper extremities
    I74.3  Embolism and thrombosis of arteries of lower extremities
    I74.4  Embolism and thrombosis of arteries of extremities, unspecified
    I74.5  Embolism and thrombosis of iliac artery
    I74.8  Embolism and thrombosis of other arteries
    I74.9  Embolism and thrombosis of unspecified artery
  I77  Other disorders of arteries and arterioles
    I77.0  Arteriovenous fistula, acquired
    I77.1  Stricture of artery
    I77.2  Rupture of artery
    I77.3  Arterial fibromuscular dysplasia
    I77.4  Coeliac artery compression syndrome
    I77.5  Necrosis of artery
    I77.6  Arteritis, unspecified
    I77.8  Other specified disorders of arteries and arterioles
    I77.9  Disorder of arteries and arterioles, unspecified
  I78  Diseases of capillaries
    I78.0  Hereditary haemorrhagic telangiectasia
    I78.1  Naevus, non-neoplastic
    I78.8  Other diseases of capillaries
    I78.9  Disease of capillaries, unspecified
  I79  Disorders of arteries, arterioles and capillaries in diseases classified elsewhere
    I79.0  Aneurysm of aorta in diseases classified elsewhere
    I79.1  Aortitis in diseases classified elsewhere
    I79.2  Peripheral angiopathy in diseases classified elsewhere
    I79.8  Other disorders of arteries, arterioles and capillaries in diseases classified elsewhere
I80-I89  Diseases of veins, lymphatic vessels and lymph nodes, not elsewhere classified
  I80  Phlebitis and thrombophlebitis
    I80.0  Phlebitis and thrombophlebitis of superficial vessels of lower extremities
    I80.1  Phlebitis and thrombophlebitis of femoral vein
    I80.2  Phlebitis and thrombophlebitis of other deep vessels of lower extremities
    I80.3  Phlebitis and thrombophlebitis of lower extremities, unspecified
    I80.8  Phlebitis and thrombophlebitis of other sites
    I80.9  Phlebitis and thrombophlebitis of unspecified site
  I81  Portal vein thrombosis
  I82  Other venous embolism and thrombosis
    I82.0  Budd-Chiari syndrome
    I82.1  Thrombophlebitis migrans
    I82.2  Embolism and thrombosis of vena cava
    I82.3  Embolism and thrombosis of renal vein
    I82.8  Embolism and thrombosis of other specified veins
    I82.9  Embolism and thrombosis of unspecified vein
  I83  Varicose veins of lower extremities
    I83.0  Varicose veins of lower extremities with ulcer
    I83.1  Varicose veins of lower extremities with inflammation
    I83.2  Varicose veins of lower extremities with both ulcer and inflammation
    I83.9  Varicose veins of lower extremities without ulcer or inflammation
  I84  Haemorrhoids
    I84.0  Internal thrombosed haemorrhoids
    I84.1  Internal haemorrhoids with other complications
    I84.2  Internal haemorrhoids without complication
    I84.3  External thrombosed haemorrhoids
    I84.4  External haemorrhoids with other complications
    I84.5  External haemorrhoids without complication
    I84.6  Residual haemorrhoidal skin tags
    I84.7  Unspecified thrombosed haemorrhoids
    I84.8  Unspecified haemorrhoids with other complications
    I84.9  Unspecified haemorrhoids without complication
  I85  Oesophageal varices
    I85.0  Oesophageal varices with bleeding
    I85.9  Oesophageal varices without bleeding
  I86  Varicose veins of other sites
    I86.0  Sublingual varices
    I86.1  Scrotal varices
    I86.2  Pelvic varices
    I86.3  Vulval varices
    I86.4  Gastric varices
    I86.8  Varicose veins of other specified sites
  I87  Other disorders of veins
    I87.0  Postthrombotic syndrome
    I87.1  Compression of vein
    I87.2  Venous insufficiency (chronic)(peripheral)
    I87.8  Other specified disorders of veins
    I87.9  Disorder of vein, unspecified
  I88  Nonspecific lymphadenitis
    I88.0  Nonspecific mesenteric lymphadenitis
    I88.1  Chronic lymphadenitis, except mesenteric
    I88.8  Other nonspecific lymphadenitis
    I88.9  Nonspecific lymphadenitis, unspecified
  I89  Other noninfective disorders of lymphatic vessels and lymph nodes
    I89.0  Lymphoedema, not elsewhere classified
    I89.1  Lymphangitis
    I89.8  Other specified noninfective disorders of lymphatic vessels and lymph nodes
    I89.9  Noninfective disorder of lymphatic vessels and lymph nodes, unspecified
I95-I99  Other and unspecified disorders of the circulatory system
  I95  Hypotension
    I95.0  Idiopathic hypotension
    I95.1  Orthostatic hypotension
    I95.2  Hypotension due to drugs
    I95.8  Other hypotension
    I95.9  Hypotension, unspecified
  I97  Postprocedural disorders of circulatory system, not elsewhere classified
    I97.0  Postcardiotomy syndrome
    I97.1  Other functional disturbances following cardiac surgery
    I97.2  Postmastectomy lymphoedema syndrome
    I97.8  Other postprocedural disorders of circulatory system, not elsewhere classified
    I97.9  Postprocedural disorder of circulatory system, unspecified
  I98  Other disorders of circulatory system in diseases classified elsewhere
    I98.0  Cardiovascular syphilis
    I98.1  Cardiovascular disorders in other infectious and parasitic diseases classified elsewhere
    I98.2  Oesophageal varices without bleeding in diseases classified elsewhere
    I98.3  Oesophageal varices with bleeding in diseases classified elsewhere
    I98.8  Other specified disorders of circulatory system in diseases classified elsewhere
  I99  Other and unspecified disorders of circulatory system

10. Diseases of the respiratory system (J00-J99)
J00-J06  Acute upper respiratory infections
  J00  Acute nasopharyngitis [common cold]
  J01  Acute sinusitis
    J01.0  Acute maxillary sinusitis
    J01.1  Acute frontal sinusitis
    J01.2  Acute ethmoidal sinusitis
    J01.3  Acute sphenoidal sinusitis
    J01.4  Acute pansinusitis
    J01.8  Other acute sinusitis
    J01.9  Acute sinusitis, unspecified
  J02  Acute pharyngitis
    J02.0  Streptococcal pharyngitis
    J02.8  Acute pharyngitis due to other specified organisms
    J02.9  Acute pharyngitis, unspecified
  J03  Acute tonsillitis
    J03.0  Streptococcal tonsillitis
    J03.8  Acute tonsillitis due to other specified organisms
    J03.9  Acute tonsillitis, unspecified
  J04  Acute laryngitis and tracheitis
    J04.0  Acute laryngitis
    J04.1  Acute tracheitis
    J04.2  Acute laryngotracheitis
  J05  Acute obstructive laryngitis [croup] and epiglottitis
    J05.0  Acute obstructive laryngitis [croup]
    J05.1  Acute epiglottitis
  J06  Acute upper respiratory infections of multiple and unspecified sites
    J06.0  Acute laryngopharyngitis
    J06.8  Other acute upper respiratory infections of multiple sites
    J06.9  Acute upper respiratory infection, unspecified
J09-J18  Influenza and pneumonia
  J09  Influenza due to certain identified influenza virus
  J10  Influenza due to other identified influenza virus
    J10.0  Influenza with pneumonia, other influenza virus identified
    J10.1  Influenza with other respiratory manifestations, other influenza virus identified
    J10.8  Influenza with other manifestations, other influenza virus identified
  J11  Influenza, virus not identified
    J11.0  Influenza with pneumonia, virus not identified
    J11.1  Influenza with other respiratory manifestations, virus not identified
    J11.8  Influenza with other manifestations, virus not identified
  J12  Viral pneumonia, not elsewhere classified
    J12.0  Adenoviral pneumonia
    J12.1  Respiratory syncytial virus pneumonia
    J12.2  Parainfluenza virus pneumonia
    J12.3  Human metapneumovirus pneumonia
    J12.8  Other viral pneumonia
    J12.9  Viral pneumonia, unspecified
  J13  Pneumonia due to Streptococcus pneumoniae
  J14  Pneumonia due to Haemophilus influenzae
  J15  Bacterial pneumonia, not elsewhere classified
    J15.0  Pneumonia due to Klebsiella pneumoniae
    J15.1  Pneumonia due to Pseudomonas
    J15.2  Pneumonia due to staphylococcus
    J15.3  Pneumonia due to streptococcus, group B
    J15.4  Pneumonia due to other streptococci
    J15.5  Pneumonia due to Escherichia coli
    J15.6  Pneumonia due to other aerobic Gram-negative bacteria
    J15.7  Pneumonia due to Mycoplasma pneumoniae
    J15.8  Other bacterial pneumonia
    J15.9  Bacterial pneumonia, unspecified
  J16  Pneumonia due to other infectious organisms, not elsewhere classified
    J16.0  Chlamydial pneumonia
    J16.8  Pneumonia due to other specified infectious organisms
  J17  Pneumonia in diseases classified elsewhere
    J17.0  Pneumonia in bacterial diseases classified elsewhere
    J17.1  Pneumonia in viral diseases classified elsewhere
    J17.2  Pneumonia in mycoses
    J17.3  Pneumonia in parasitic diseases
    J17.8  Pneumonia in other diseases classified elsewhere
  J18  Pneumonia, organism unspecified
    J18.0  Bronchopneumonia, unspecified
    J18.1  Lobar pneumonia, unspecified
    J18.2  Hypostatic pneumonia, unspecified
    J18.8  Other pneumonia, organism unspecified
    J18.9  Pneumonia, unspecified
J20-J22  Other acute lower respiratory infections
  J20  Acute bronchitis
    J20.0  Acute bronchitis due to Mycoplasma pneumoniae
    J20.1  Acute bronchitis due to Haemophilus influenzae
    J20.2  Acute bronchitis due to streptococcus
    J20.3  Acute bronchitis due to coxsackievirus
    J20.4  Acute bronchitis due to parainfluenza virus
    J20.5  Acute bronchitis due to respiratory syncytial virus
    J20.6  Acute bronchitis due to rhinovirus
    J20.7  Acute bronchitis due to echovirus
    J20.8  Acute bronchitis due to other specified organisms
    J20.9  Acute bronchitis, unspecified
  J21  Acute bronchiolitis
    J21.0  Acute bronchiolitis due to respiratory syncytial virus
    J21.1  Acute bronchiolitis due to human metapneumovirus
    J21.8  Acute bronchiolitis due to other specified organisms
    J21.9  Acute bronchiolitis, unspecified
  J22  Unspecified acute lower respiratory infection
J30-J39  Other diseases of upper respiratory tract
  J30  Vasomotor and allergic rhinitis
    J30.0  Vasomotor rhinitis
    J30.1  Allergic rhinitis due to pollen
    J30.2  Other seasonal allergic rhinitis
    J30.3  Other allergic rhinitis
    J30.4  Allergic rhinitis, unspecified
  J31  Chronic rhinitis, nasopharyngitis and pharyngitis
    J31.0  Chronic rhinitis
    J31.1  Chronic nasopharyngitis
    J31.2  Chronic pharyngitis
  J32  Chronic sinusitis
    J32.0  Chronic maxillary sinusitis
    J32.1  Chronic frontal sinusitis
    J32.2  Chronic ethmoidal sinusitis
    J32.3  Chronic sphenoidal sinusitis
    J32.4  Chronic pansinusitis
    J32.8  Other chronic sinusitis
    J32.9  Chronic sinusitis, unspecified
  J33  Nasal polyp
    J33.0  Polyp of nasal cavity
    J33.1  Polypoid sinus degeneration
    J33.8  Other polyp of sinus
    J33.9  Nasal polyp, unspecified
  J34  Other disorders of nose and nasal sinuses
    J34.0  Abscess, furuncle and carbuncle of nose
    J34.1  Cyst and mucocele of nose and nasal sinus
    J34.2  Deviated nasal septum
    J34.3  Hypertrophy of nasal turbinates
    J34.8  Other specified disorders of nose and nasal sinuses
  J35  Chronic diseases of tonsils and adenoids
    J35.0  Chronic tonsillitis
    J35.1  Hypertrophy of tonsils
    J35.2  Hypertrophy of adenoids
    J35.3  Hypertrophy of tonsils with hypertrophy of adenoids
    J35.8  Other chronic diseases of tonsils and adenoids
    J35.9  Chronic disease of tonsils and adenoids, unspecified
  J36  Peritonsillar abscess
  J37  Chronic laryngitis and laryngotracheitis
    J37.0  Chronic laryngitis
    J37.1  Chronic laryngotracheitis
  J38  Diseases of vocal cords and larynx, not elsewhere classified
    J38.0  Paralysis of vocal cords and larynx
    J38.1  Polyp of vocal cord and larynx
    J38.2  Nodules of vocal cords
    J38.3  Other diseases of vocal cords
    J38.4  Oedema of larynx
    J38.5  Laryngeal spasm
    J38.6  Stenosis of larynx
    J38.7  Other diseases of larynx
  J39  Other diseases of upper respiratory tract
    J39.0  Retropharyngeal and parapharyngeal abscess
    J39.1  Other abscess of pharynx
    J39.2  Other diseases of pharynx
    J39.3  Upper respiratory tract hypersensitivity reaction, site unspecified
    J39.8  Other specified diseases of upper respiratory tract
    J39.9  Disease of upper respiratory tract, unspecified
J40-J47  Chronic lower respiratory diseases
  J40  Bronchitis, not specified as acute or chronic
  J41  Simple and mucopurulent chronic bronchitis
    J41.0  Simple chronic bronchitis
    J41.1  Mucopurulent chronic bronchitis
    J41.8  Mixed simple and mucopurulent chronic bronchitis
  J42  Unspecified chronic bronchitis
  J43  Emphysema
    J43.0  MacLeod syndrome
    J43.1  Panlobular emphysema
    J43.2  Centrilobular emphysema
    J43.8  Other emphysema
    J43.9  Emphysema, unspecified
  J44  Other chronic obstructive pulmonary disease
    J44.0  Chronic obstructive pulmonary disease with acute lower respiratory infection
    J44.1  Chronic obstructive pulmonary disease with acute exacerbation, unspecified
    J44.8  Other specified chronic obstructive pulmonary disease
    J44.9  Chronic obstructive pulmonary disease, unspecified
  J45  Asthma
    J45.0  Predominantly allergic asthma
    J45.1  Nonallergic asthma
    J45.8  Mixed asthma
    J45.9  Asthma, unspecified
  J46  Status asthmaticus
  J47  Bronchiectasis
J60-J70  Lung diseases due to external agents
  J60  Coalworker pneumoconiosis
  J61  Pneumoconiosis due to asbestos and other mineral fibres
  J62  Pneumoconiosis due to dust containing silica
    J62.0  Pneumoconiosis due to talc dust
    J62.8  Pneumoconiosis due to other dust containing silica
  J63  Pneumoconiosis due to other inorganic dusts
    J63.0  Aluminosis (of lung)
    J63.1  Bauxite fibrosis (of lung)
    J63.2  Berylliosis
    J63.3  Graphite fibrosis (of lung)
    J63.4  Siderosis
    J63.5  Stannosis
    J63.8  Pneumoconiosis due to other specified inorganic dusts
  J64  Unspecified pneumoconiosis
  J65  Pneumoconiosis associated with tuberculosis
  J66  Airway disease due to specific organic dust
    J66.0  Byssinosis
    J66.1  Flax-dresser disease
    J66.2  Cannabinosis
    J66.8  Airway disease due to other specific organic dusts
  J67  Hypersensitivity pneumonitis due to organic dust
    J67.0  Farmer lung
    J67.1  Bagassosis
    J67.2  Bird fancier lung
    J67.3  Suberosis
    J67.4  Maltworker lung
    J67.5  Mushroom-worker lung
    J67.6  Maple-bark-stripper lung
    J67.7  Air-conditioner and humidifier lung
    J67.8  Hypersensitivity pneumonitis due to other organic dusts
    J67.9  Hypersensitivity pneumonitis due to unspecified organic dust
  J68  Respiratory conditions due to inhalation of chemicals, gases, fumes and vapours
    J68.0  Bronchitis and pneumonitis due to chemicals, gases, fumes and vapours
    J68.1  Pulmonary oedema due to chemicals, gases, fumes and vapours
    J68.2  Upper respiratory inflammation due to chemicals, gases, fumes and vapours, not elsewhere classified
    J68.3  Other acute and subacute respiratory conditions due to chemicals, gases, fumes and vapours
    J68.4  Chronic respiratory conditions due to chemicals, gases, fumes and vapours
    J68.8  Other respiratory conditions due to chemicals, gases, fumes and vapours
    J68.9  Unspecified respiratory condition due to chemicals, gases, fumes and vapours
  J69  Pneumonitis due to solids and liquids
    J69.0  Pneumonitis due to food and vomit
    J69.1  Pneumonitis due to oils and essences
    J69.8  Pneumonitis due to other solids and liquids
  J70  Respiratory conditions due to other external agents
    J70.0  Acute pulmonary manifestations due to radiation
    J70.1  Chronic and other pulmonary manifestations due to radiation
    J70.2  Acute drug-induced interstitial lung disorders
    J70.3  Chronic drug-induced interstitial lung disorders
    J70.4  Drug-induced interstitial lung disorders, unspecified
    J70.8  Respiratory conditions due to other specified external agents
    J70.9  Respiratory conditions due to unspecified external agent
J80-J84  Other respiratory diseases principally affecting the interstitium
  J80  Adult respiratory distress syndrome
  J81  Pulmonary oedema
  J82  Pulmonary eosinophilia, not elsewhere classified
  J84  Other interstitial pulmonary diseases
    J84.0  Alveolar and parietoalveolar conditions
    J84.1  Other interstitial pulmonary diseases with fibrosis
    J84.8  Other specified interstitial pulmonary diseases
    J84.9  Interstitial pulmonary disease, unspecified
J85-J86  Suppurative and necrotic conditions of lower respiratory tract
  J85  Abscess of lung and mediastinum
    J85.0  Gangrene and necrosis of lung
    J85.1  Abscess of lung with pneumonia
    J85.2  Abscess of lung without pneumonia
    J85.3  Abscess of mediastinum
  J86  Pyothorax
    J86.0  Pyothorax with fistula
    J86.9  Pyothorax without fistula
J90-J94  Other diseases of pleura
  J90  Pleural effusion, not elsewhere classified
  J91  Pleural effusion in conditions classified elsewhere
  J92  Pleural plaque
    J92.0  Pleural plaque with presence of asbestos
    J92.9  Pleural plaque without asbestos
  J93  Pneumothorax
    J93.0  Spontaneous tension pneumothorax
    J93.1  Other spontaneous pneumothorax
    J93.8  Other pneumothorax
    J93.9  Pneumothorax, unspecified
  J94  Other pleural conditions
    J94.0  Chylous effusion
    J94.1  Fibrothorax
    J94.2  Haemothorax
    J94.8  Other specified pleural conditions
    J94.9  Pleural condition, unspecified
J95-J99  Other diseases of the respiratory system
  J95  Postprocedural respiratory disorders, not elsewhere classified
    J95.0  Tracheostomy malfunction
    J95.1  Acute pulmonary insufficiency following thoracic surgery
    J95.2  Acute pulmonary insufficiency following nonthoracic surgery
    J95.3  Chronic pulmonary insufficiency following surgery
    J95.4  Mendelson syndrome
    J95.5  Postprocedural subglottic stenosis
    J95.8  Other postprocedural respiratory disorders
    J95.9  Postprocedural respiratory disorder, unspecified
  J96  Respiratory failure, not elsewhere classified
    J96.0  Acute respiratory failure
    J96.1  Chronic respiratory failure
    J96.9  Respiratory failure, unspecified
  J98  Other respiratory disorders
    J98.0  Diseases of bronchus, not elsewhere classified
    J98.1  Pulmonary collapse
    J98.2  Interstitial emphysema
    J98.3  Compensatory emphysema
    J98.4  Other disorders of lung
    J98.5  Diseases of mediastinum, not elsewhere classified
    J98.6  Disorders of diaphragm
    J98.8  Other specified respiratory disorders
    J98.9  Respiratory disorder, unspecified
  J99  Respiratory disorders in diseases classified elsewhere
    J99.0  Rheumatoid lung disease
    J99.1  Respiratory disorders in other diffuse connective tissue disorders
    J99.8  Respiratory disorders in other diseases classified elsewhere

11. Diseases of the digestive system (K00-K93)
K00-K14  Diseases of oral cavity, salivary glands and jaws
  K00  Disorders of tooth development and eruption
    K00.0  Anodontia
    K00.1  Supernumerary teeth
    K00.2  Abnormalities of size and form of teeth
    K00.3  Mottled teeth
    K00.4  Disturbances in tooth formation
    K00.5  Hereditary disturbances in tooth structure, not elsewhere classified
    K00.6  Disturbances in tooth eruption
    K00.7  Teething syndrome
    K00.8  Other disorders of tooth development
    K00.9  Disorder of tooth development, unspecified
  K01  Embedded and impacted teeth
    K01.0  Embedded teeth
    K01.1  Impacted teeth
  K02  Dental caries
    K02.0  Caries limited to enamel
    K02.1  Caries of dentine
    K02.2  Caries of cementum
    K02.3  Arrested dental caries
    K02.4  Odontoclasia
    K02.8  Other dental caries
    K02.9  Dental caries, unspecified
  K03  Other diseases of hard tissues of teeth
    K03.0  Excessive attrition of teeth
    K03.1  Abrasion of teeth
    K03.2  Erosion of teeth
    K03.3  Pathological resorption of teeth
    K03.4  Hypercementosis
    K03.5  Ankylosis of teeth
    K03.6  Deposits [accretions] on teeth
    K03.7  Posteruptive colour changes of dental hard tissues
    K03.8  Other specified diseases of hard tissues of teeth
    K03.9  Disease of hard tissues of teeth, unspecified
  K04  Diseases of pulp and periapical tissues
    K04.0  Pulpitis
    K04.1  Necrosis of pulp
    K04.2  Pulp degeneration
    K04.3  Abnormal hard tissue formation in pulp
    K04.4  Acute apical periodontitis of pulpal origin
    K04.5  Chronic apical periodontitis
    K04.6  Periapical abscess with sinus
    K04.7  Periapical abscess without sinus
    K04.8  Radicular cyst
    K04.9  Other and unspecified diseases of pulp and periapical tissues
  K05  Gingivitis and periodontal diseases
    K05.0  Acute gingivitis
    K05.1  Chronic gingivitis
    K05.2  Acute periodontitis
    K05.3  Chronic periodontitis
    K05.4  Periodontosis
    K05.5  Other periodontal diseases
    K05.6  Periodontal disease, unspecified
  K06  Other disorders of gingiva and edentulous alveolar ridge
    K06.0  Gingival recession
    K06.1  Gingival enlargement
    K06.2  Gingival and edentulous alveolar ridge lesions associated with trauma
    K06.8  Other specified disorders of gingiva and edentulous alveolar ridge
    K06.9  Disorder of gingiva and edentulous alveolar ridge, unspecified
  K07  Dentofacial anomalies [including malocclusion]
    K07.0  Major anomalies of jaw size
    K07.1  Anomalies of jaw-cranial base relationship
    K07.2  Anomalies of dental arch relationship
    K07.3  Anomalies of tooth position
    K07.4  Malocclusion, unspecified
    K07.5  Dentofacial functional abnormalities
    K07.6  Temporomandibular joint disorders
    K07.8  Other dentofacial anomalies
    K07.9  Dentofacial anomaly, unspecified
  K08  Other disorders of teeth and supporting structures
    K08.0  Exfoliation of teeth due to systemic causes
    K08.1  Loss of teeth due to accident, extraction or local periodontal disease
    K08.2  Atrophy of edentulous alveolar ridge
    K08.3  Retained dental root
    K08.8  Other specified disorders of teeth and supporting structures
    K08.9  Disorder of teeth and supporting structures, unspecified
  K09  Cysts of oral region, not elsewhere classified
    K09.0  Developmental odontogenic cysts
    K09.1  Developmental (nonodontogenic) cysts of oral region
    K09.2  Other cysts of jaw
    K09.8  Other cysts of oral region, not elsewhere classified
    K09.9  Cyst of oral region, unspecified
  K10  Other diseases of jaws
    K10.0  Developmental disorders of jaws
    K10.1  Giant cell granuloma, central
    K10.2  Inflammatory conditions of jaws
    K10.3  Alveolitis of jaws
    K10.8  Other specified diseases of jaws
    K10.9  Disease of jaws, unspecified
  K11  Diseases of salivary glands
    K11.0  Atrophy of salivary gland
    K11.1  Hypertrophy of salivary gland
    K11.2  Sialoadenitis
    K11.3  Abscess of salivary gland
    K11.4  Fistula of salivary gland
    K11.5  Sialolithiasis
    K11.6  Mucocele of salivary gland
    K11.7  Disturbances of salivary secretion
    K11.8  Other diseases of salivary glands
    K11.9  Disease of salivary gland, unspecified
  K12  Stomatitis and related lesions
    K12.0  Recurrent oral aphthae
    K12.1  Other forms of stomatitis
    K12.2  Cellulitis and abscess of mouth
    K12.3  Oral mucositis (ulcerative)
  K13  Other diseases of lip and oral mucosa
    K13.0  Diseases of lips
    K13.1  Cheek and lip biting
    K13.2  Leukoplakia and other disturbances of oral epithelium, including tongue
    K13.3  Hairy leukoplakia
    K13.4  Granuloma and granuloma-like lesions of oral mucosa
    K13.5  Oral submucous fibrosis
    K13.6  Irritative hyperplasia of oral mucosa
    K13.7  Other and unspecified lesions of oral mucosa
  K14  Diseases of tongue
    K14.0  Glossitis
    K14.1  Geographic tongue
    K14.2  Median rhomboid glossitis
    K14.3  Hypertrophy of tongue papillae
    K14.4  Atrophy of tongue papillae
    K14.5  Plicated tongue
    K14.6  Glossodynia
    K14.8  Other diseases of tongue
    K14.9  Disease of tongue, unspecified
K20-K31  Diseases of oesophagus, stomach and duodenum
  K20  Oesophagitis
  K21  Gastro-oesophageal reflux disease
    K21.0  Gastro-oesophageal reflux disease with oesophagitis
    K21.9  Gastro-oesophageal reflux disease without oesophagitis
  K22  Other diseases of oesophagus
    K22.0  Achalasia of cardia
    K22.1  Ulcer of oesophagus
    K22.2  Oesophageal obstruction
    K22.3  Perforation of oesophagus
    K22.4  Dyskinesia of oesophagus
    K22.5  Diverticulum of oesophagus, acquired
    K22.6  Gastro-oesophageal laceration-haemorrhage syndrome
    K22.7  Barrett oesophagus
    K22.8  Other specified diseases of oesophagus
    K22.9  Disease of oesophagus, unspecified
  K23  Disorders of oesophagus in diseases classified elsewhere
    K23.0  Tuberculous oesophagitis
    K23.1  Megaoesophagus in Chagas disease
    K23.8  Disorders of oesophagus in other diseases classified elsewhere
  K25  Gastric ulcer
    K25.0  Gastric ulcer: Acute with haemorrhage
    K25.1  Gastric ulcer: Acute with perforation
    K25.2  Gastric ulcer: Acute with both haemorrhage and perforation
    K25.3  Gastric ulcer: Acute without haemorrhage or perforation
    K25.4  Gastric ulcer: Chronic or unspecified with haemorrhage
    K25.5  Gastric ulcer: Chronic or unspecified with perforation
    K25.6  Gastric ulcer: Chronic or unspecified with both haemorrhage and perforation
    K25.7  Gastric ulcer: Chronic without haemorrhage or perforation
    K25.9  Gastric ulcer: Unspecified as acute or chronic, without haemorrhage or perforation
  K26  Duodenal ulcer
    K26.0  Duodenal ulcer: Acute with haemorrhage
    K26.1  Duodenal ulcer: Acute with perforation
    K26.2  Duodenal ulcer: Acute with both haemorrhage and perforation
    K26.3  Duodenal ulcer: Acute without haemorrhage or perforation
    K26.4  Duodenal ulcer: Chronic or unspecified with haemorrhage
    K26.5  Duodenal ulcer: Chronic or unspecified with perforation
    K26.6  Duodenal ulcer: Chronic or unspecified with both haemorrhage and perforation
    K26.7  Duodenal ulcer: Chronic without haemorrhage or perforation
    K26.9  Duodenal ulcer: Unspecified as acute or chronic, without haemorrhage or perforation
  K27  Peptic ulcer, site unspecified
    K27.0  Peptic ulcer, site unspecified: Acute with haemorrhage
    K27.1  Peptic ulcer, site unspecified: Acute with perforation
    K27.2  Peptic ulcer, site unspecified: Acute with both haemorrhage and perforation
    K27.3  Peptic ulcer, site unspecified: Acute without haemorrhage or perforation
    K27.4  Peptic ulcer, site unspecified: Chronic or unspecified with haemorrhage
    K27.5  Peptic ulcer, site unspecified: Chronic or unspecified with perforation
    K27.6  Peptic ulcer, site unspecified: Chronic or unspecified with both haemorrhage and perforation
    K27.7  Peptic ulcer, site unspecified: Chronic without haemorrhage or perforation
    K27.9  Peptic ulcer, site unspecified: Unspecified as acute or chronic, without haemorrhage or perforation
  K28  Gastrojejunal ulcer
    K28.0  Gastrojejunal ulcer: Acute with haemorrhage
    K28.1  Gastrojejunal ulcer: Acute with perforation
    K28.2  Gastrojejunal ulcer: Acute with both haemorrhage and perforation
    K28.3  Gastrojejunal ulcer: Acute without haemorrhage or perforation
    K28.4  Gastrojejunal ulcer: Chronic or unspecified with haemorrhage
    K28.5  Gastrojejunal ulcer: Chronic or unspecified with perforation
    K28.6  Gastrojejunal ulcer: Chronic or unspecified with both haemorrhage and perforation
    K28.7  Gastrojejunal ulcer: Chronic without haemorrhage or perforation
    K28.9  Gastrojejunal ulcer: Unspecified as acute or chronic, without haemorrhage or perforation
  K29  Gastritis and duodenitis
    K29.0  Acute haemorrhagic gastritis
    K29.1  Other acute gastritis
    K29.2  Alcoholic gastritis
    K29.3  Chronic superficial gastritis
    K29.4  Chronic atrophic gastritis
    K29.5  Chronic gastritis, unspecified
    K29.6  Other gastritis
    K29.7  Gastritis, unspecified
    K29.8  Duodenitis
    K29.9  Gastroduodenitis, unspecified
  K30  Dyspepsia
  K31  Other diseases of stomach and duodenum
    K31.0  Acute dilatation of stomach
    K31.1  Adult hypertrophic pyloric stenosis
    K31.2  Hourglass stricture and stenosis of stomach
    K31.3  Pylorospasm, not elsewhere classified
    K31.4  Gastric diverticulum
    K31.5  Obstruction of duodenum
    K31.6  Fistula of stomach and duodenum
    K31.7  Polyp of stomach and duodenum
    K31.8  Other specified diseases of stomach and duodenum
    K31.9  Disease of stomach and duodenum, unspecified
K35-K38  Diseases of appendix
  K35  Acute appendicitis
    K35.2  Acute appendicitis with generalized peritonitis
    K35.3  Acute appendicitis with localized peritonitis
    K35.8  Acute appendicitis, other and unspecified
  K36  Other appendicitis
  K37  Unspecified appendicitis
  K38  Other diseases of appendix
    K38.0  Hyperplasia of appendix
    K38.1  Appendicular concretions
    K38.2  Diverticulum of appendix
    K38.3  Fistula of appendix
    K38.8  Other specified diseases of appendix
    K38.9  Disease of appendix, unspecified
K40-K46  Hernia
  K40  Inguinal hernia
    K40.0  Bilateral inguinal hernia, with obstruction, without gangrene
    K40.1  Bilateral inguinal hernia, with gangrene
    K40.2  Bilateral inguinal hernia, without obstruction or gangrene
    K40.3  Unilateral or unspecified inguinal hernia, with obstruction, without gangrene
    K40.4  Unilateral or unspecified inguinal hernia, with gangrene
    K40.9  Unilateral or unspecified inguinal hernia, without obstruction or gangrene
  K41  Femoral hernia
    K41.0  Bilateral femoral hernia, with obstruction, without gangrene
    K41.1  Bilateral femoral hernia, with gangrene
    K41.2  Bilateral femoral hernia, without obstruction or gangrene
    K41.3  Unilateral or unspecified femoral hernia, with obstruction, without gangrene
    K41.4  Unilateral or unspecified femoral hernia, with gangrene
    K41.9  Unilateral or unspecified femoral hernia, without obstruction or gangrene
  K42  Umbilical hernia
    K42.0  Umbilical hernia with obstruction, without gangrene
    K42.1  Umbilical hernia with gangrene
    K42.9  Umbilical hernia without obstruction or gangrene
  K43  Ventral hernia
    K43.0  Ventral hernia with obstruction, without gangrene
    K43.1  Ventral hernia with gangrene
    K43.9  Ventral hernia without obstruction or gangrene
  K44  Diaphragmatic hernia
    K44.0  Diaphragmatic hernia with obstruction, without gangrene
    K44.1  Diaphragmatic hernia with gangrene
    K44.9  Diaphragmatic hernia without obstruction or gangrene
  K45  Other abdominal hernia
    K45.0  Other specified abdominal hernia with obstruction, without gangrene
    K45.1  Other specified abdominal hernia with gangrene
    K45.8  Other specified abdominal hernia without obstruction or gangrene
  K46  Unspecified abdominal hernia
    K46.0  Unspecified abdominal hernia with obstruction, without gangrene
    K46.1  Unspecified abdominal hernia with gangrene
    K46.9  Unspecified abdominal hernia without obstruction or gangrene
K50-K52  Noninfective enteritis and colitis
  K50  Crohn disease [regional enteritis]
    K50.0  Crohn disease of small intestine
    K50.1  Crohn disease of large intestine
    K50.8  Other Crohn disease
    K50.9  Crohn disease, unspecified
  K51  Ulcerative colitis
    K51.0  Ulcerative (chronic) pancolitis
    K51.2  Ulcerative (chronic) proctitis
    K51.3  Ulcerative (chronic) rectosigmoiditis
    K51.4  Inflammatory polyps
    K51.5  Left sided colitis
    K51.8  Other ulcerative colitis
    K51.9  Ulcerative colitis, unspecified
  K52  Other noninfective gastroenteritis and colitis
    K52.0  Gastroenteritis and colitis due to radiation
    K52.1  Toxic gastroenteritis and colitis
    K52.2  Allergic and dietetic gastroenteritis and colitis
    K52.3  Indeterminate colitis
    K52.8  Other specified noninfective gastroenteritis and colitis
    K52.9  Noninfective gastroenteritis and colitis, unspecified
K55-K63  Other diseases of intestines
  K55  Vascular disorders of intestine
    K55.0  Acute vascular disorders of intestine
    K55.1  Chronic vascular disorders of intestine
    K55.2  Angiodysplasia of colon
    K55.8  Other vascular disorders of intestine
    K55.9  Vascular disorder of intestine, unspecified
  K56  Paralytic ileus and intestinal obstruction without hernia
    K56.0  Paralytic ileus
    K56.1  Intussusception
    K56.2  Volvulus
    K56.3  Gallstone ileus
    K56.4  Other impaction of intestine
    K56.5  Intestinal adhesions [bands] with obstruction
    K56.6  Other and unspecified intestinal obstruction
    K56.7  Ileus, unspecified
  K57  Diverticular disease of intestine
    K57.0  Diverticular disease of small intestine with perforation and abscess
    K57.1  Diverticular disease of small intestine without perforation or abscess
    K57.2  Diverticular disease of large intestine with perforation and abscess
    K57.3  Diverticular disease of large intestine without perforation or abscess
    K57.4  Diverticular disease of both small and large intestine with perforation and abscess
    K57.5  Diverticular disease of both small and large intestine without perforation or abscess
    K57.8  Diverticular disease of intestine, part unspecified, with perforation and abscess
    K57.9  Diverticular disease of intestine, part unspecified, without perforation or abscess
  K58  Irritable bowel syndrome
    K58.0  Irritable bowel syndrome with diarrhoea
    K58.9  Irritable bowel syndrome without diarrhoea
  K59  Other functional intestinal disorders
    K59.0  Constipation
    K59.1  Functional diarrhoea
    K59.2  Neurogenic bowel, not elsewhere classified
    K59.3  Megacolon, not elsewhere classified
    K59.4  Anal spasm
    K59.8  Other specified functional intestinal disorders
    K59.9  Functional intestinal disorder, unspecified
  K60  Fissure and fistula of anal and rectal regions
    K60.0  Acute anal fissure
    K60.1  Chronic anal fissure
    K60.2  Anal fissure, unspecified
    K60.3  Anal fistula
    K60.4  Rectal fistula
    K60.5  Anorectal fistula
  K61  Abscess of anal and rectal regions
    K61.0  Anal abscess
    K61.1  Rectal abscess
    K61.2  Anorectal abscess
    K61.3  Ischiorectal abscess
    K61.4  Intrasphincteric abscess
  K62  Other diseases of anus and rectum
    K62.0  Anal polyp
    K62.1  Rectal polyp
    K62.2  Anal prolapse
    K62.3  Rectal prolapse
    K62.4  Stenosis of anus and rectum
    K62.5  Haemorrhage of anus and rectum
    K62.6  Ulcer of anus and rectum
    K62.7  Radiation proctitis
    K62.8  Other specified diseases of anus and rectum
    K62.9  Disease of anus and rectum, unspecified
  K63  Other diseases of intestine
    K63.0  Abscess of intestine
    K63.1  Perforation of intestine (nontraumatic)
    K63.2  Fistula of intestine
    K63.3  Ulcer of intestine
    K63.4  Enteroptosis
    K63.5  Polyp of colon
    K63.8  Other specified diseases of intestine
    K63.9  Disease of intestine, unspecified
K65-K67  Diseases of peritoneum
  K65  Peritonitis
    K65.0  Acute peritonitis
    K65.8  Other peritonitis
    K65.9  Peritonitis, unspecified
  K66  Other disorders of peritoneum
    K66.0  Peritoneal adhesions
    K66.1  Haemoperitoneum
    K66.8  Other specified disorders of peritoneum
    K66.9  Disorder of peritoneum, unspecified
  K67  Disorders of peritoneum in infectious diseases classified elsewhere
    K67.0  Chlamydial peritonitis
    K67.1  Gonococcal peritonitis
    K67.2  Syphilitic peritonitis
    K67.3  Tuberculous peritonitis
    K67.8  Other disorders of peritoneum in infectious diseases classified elsewhere
K70-K77  Diseases of liver
  K70  Alcoholic liver disease
    K70.0  Alcoholic fatty liver
    K70.1  Alcoholic hepatitis
    K70.2  Alcoholic fibrosis and sclerosis of liver
    K70.3  Alcoholic cirrhosis of liver
    K70.4  Alcoholic hepatic failure
    K70.9  Alcoholic liver disease, unspecified
  K71  Toxic liver disease
    K71.0  Toxic liver disease with cholestasis
    K71.1  Toxic liver disease with hepatic necrosis
    K71.2  Toxic liver disease with acute hepatitis
    K71.3  Toxic liver disease with chronic persistent hepatitis
    K71.4  Toxic liver disease with chronic lobular hepatitis
    K71.5  Toxic liver disease with chronic active hepatitis
    K71.6  Toxic liver disease with hepatitis, not elsewhere classified
    K71.7  Toxic liver disease with fibrosis and cirrhosis of liver
    K71.8  Toxic liver disease with other disorders of liver
    K71.9  Toxic liver disease, unspecified
  K72  Hepatic failure, not elsewhere classified
    K72.0  Acute and subacute hepatic failure
    K72.1  Chronic hepatic failure
    K72.9  Hepatic failure, unspecified
  K73  Chronic hepatitis, not elsewhere classified
    K73.0  Chronic persistent hepatitis, not elsewhere classified
    K73.1  Chronic lobular hepatitis, not elsewhere classified
    K73.2  Chronic active hepatitis, not elsewhere classified
    K73.8  Other chronic hepatitis, not elsewhere classified
    K73.9  Chronic hepatitis, unspecified
  K74  Fibrosis and cirrhosis of liver
    K74.0  Hepatic fibrosis
    K74.1  Hepatic sclerosis
    K74.2  Hepatic fibrosis with hepatic sclerosis
    K74.3  Primary biliary cirrhosis
    K74.4  Secondary biliary cirrhosis
    K74.5  Biliary cirrhosis, unspecified
    K74.6  Other and unspecified cirrhosis of liver
  K75  Other inflammatory liver diseases
    K75.0  Abscess of liver
    K75.1  Phlebitis of portal vein
    K75.2  Nonspecific reactive hepatitis
    K75.3  Granulomatous hepatitis, not elsewhere classified
    K75.4  Autoimmune hepatitis
    K75.8  Other specified inflammatory liver diseases
    K75.9  Inflammatory liver disease, unspecified
  K76  Other diseases of liver
    K76.0  Fatty (change of) liver, not elsewhere classified
    K76.1  Chronic passive congestion of liver
    K76.2  Central haemorrhagic necrosis of liver
    K76.3  Infarction of liver
    K76.4  Peliosis hepatis
    K76.5  Hepatic veno-occlusive disease
    K76.6  Portal hypertension
    K76.7  Hepatorenal syndrome
    K76.8  Other specified diseases of liver
    K76.9  Liver disease, unspecified
  K77  Liver disorders in diseases classified elsewhere
    K77.0  Liver disorders in infectious and parasitic diseases classified elsewhere
    K77.8  Liver disorders in other diseases classified elsewhere
K80-K87  Disorders of gallbladder, biliary tract and pancreas
  K80  Cholelithiasis
    K80.0  Calculus of gallbladder with acute cholecystitis
    K80.1  Calculus of gallbladder with other cholecystitis
    K80.2  Calculus of gallbladder without cholecystitis
    K80.3  Calculus of bile duct with cholangitis
    K80.4  Calculus of bile duct with cholecystitis
    K80.5  Calculus of bile duct without cholangitis or cholecystitis
    K80.8  Other cholelithiasis
  K81  Cholecystitis
    K81.0  Acute cholecystitis
    K81.1  Chronic cholecystitis
    K81.8  Other cholecystitis
    K81.9  Cholecystitis, unspecified
  K82  Other diseases of gallbladder
    K82.0  Obstruction of gallbladder
    K82.1  Hydrops of gallbladder
    K82.2  Perforation of gallbladder
    K82.3  Fistula of gallbladder
    K82.4  Cholesterolosis of gallbladder
    K82.8  Other specified diseases of gallbladder
    K82.9  Disease of gallbladder, unspecified
  K83  Other diseases of biliary tract
    K83.0  Cholangitis
    K83.1  Obstruction of bile duct
    K83.2  Perforation of bile duct
    K83.3  Fistula of bile duct
    K83.4  Spasm of sphincter of Oddi
    K83.5  Biliary cyst
    K83.8  Other specified diseases of biliary tract
    K83.9  Disease of biliary tract, unspecified
  K85  Acute pancreatitis
    K85.0  Idiopathic acute pancreatitis
    K85.1  Biliary acute pancreatitis
    K85.2  Alcohol-induced acute pancreatitis
    K85.3  Drug-induced acute pancreatitis
    K85.8  Other acute pancreatitis
    K85.9  Acute pancreatitis, unspecified
  K86  Other diseases of pancreas
    K86.0  Alcohol-induced chronic pancreatitis
    K86.1  Other chronic pancreatitis
    K86.2  Cyst of pancreas
    K86.3  Pseudocyst of pancreas
    K86.8  Other specified diseases of pancreas
    K86.9  Disease of pancreas, unspecified
  K87  Disorders of gallbladder, biliary tract and pancreas in diseases classified elsewhere
    K87.0  Disorders of gallbladder and biliary tract in diseases classified elsewhere
    K87.1  Disorders of pancreas in diseases classified elsewhere
K90-K93  Other diseases of the digestive system
  K90  Intestinal malabsorption
    K90.0  Coeliac disease
    K90.1  Tropical sprue
    K90.2  Blind loop syndrome, not elsewhere classified
    K90.3  Pancreatic steatorrhoea
    K90.4  Malabsorption due to intolerance, not elsewhere classified
    K90.8  Other intestinal malabsorption
    K90.9  Intestinal malabsorption, unspecified
  K91  Postprocedural disorders of digestive system, not elsewhere classified
    K91.0  Vomiting following gastrointestinal surgery
    K91.1  Postgastric surgery syndromes
    K91.2  Postsurgical malabsorption, not elsewhere classified
    K91.3  Postoperative intestinal obstruction
    K91.4  Colostomy and enterostomy malfunction
    K91.5  Postcholecystectomy syndrome
    K91.8  Other postprocedural disorders of digestive system, not elsewhere classified
    K91.9  Postprocedural disorder of digestive system, unspecified
  K92  Other diseases of digestive system
    K92.0  Haematemesis
    K92.1  Melaena
    K92.2  Gastrointestinal haemorrhage, unspecified
    K92.8  Other specified diseases of digestive system
    K92.9  Disease of digestive system, unspecified
  K93  Disorders of other digestive organs in diseases classified elsewhere
    K93.0  Tuberculous disorders of intestines, peritoneum and mesenteric glands
    K93.1  Megacolon in Chagas disease
    K93.8  Disorders of other specified digestive organs in diseases classified elsewhere

12. Diseases of the skin and subcutaneous tissue (L00-L99)
L00-L08  Infections of the skin and subcutaneous tissue
  L00  Staphylococcal scalded skin syndrome
  L01  Impetigo
    L01.0  Impetigo [any organism] [any site]
    L01.1  Impetiginization of other dermatoses
  L02  Cutaneous abscess, furuncle and carbuncle
    L02.0  Cutaneous abscess, furuncle and carbuncle of face
    L02.1  Cutaneous abscess, furuncle and carbuncle of neck
    L02.2  Cutaneous abscess, furuncle and carbuncle of trunk
    L02.3  Cutaneous abscess, furuncle and carbuncle of buttock
    L02.4  Cutaneous abscess, furuncle and carbuncle of limb
    L02.8  Cutaneous abscess, furuncle and carbuncle of other sites
    L02.9  Cutaneous abscess, furuncle and carbuncle, unspecified
  L03  Cellulitis
    L03.0  Cellulitis of finger and toe
    L03.1  Cellulitis of other parts of limb
    L03.2  Cellulitis of face
    L03.3  Cellulitis of trunk
    L03.8  Cellulitis of other sites
    L03.9  Cellulitis, unspecified
  L04  Acute lymphadenitis
    L04.0  Acute lymphadenitis of face, head and neck
    L04.1  Acute lymphadenitis of trunk
    L04.2  Acute lymphadenitis of upper limb
    L04.3  Acute lymphadenitis of lower limb
    L04.8  Acute lymphadenitis of other sites
    L04.9  Acute lymphadenitis, unspecified
  L05  Pilonidal cyst
    L05.0  Pilonidal cyst with abscess
    L05.9  Pilonidal cyst without abscess
  L08  Other local infections of skin and subcutaneous tissue
    L08.0  Pyoderma
    L08.1  Erythrasma
    L08.8  Other specified local infections of skin and subcutaneous tissue
    L08.9  Local infection of skin and subcutaneous tissue, unspecified
L10-L14  Bullous disorders
  L10  Pemphigus
    L10.0  Pemphigus vulgaris
    L10.1  Pemphigus vegetans
    L10.2  Pemphigus foliaceus
    L10.3  Brazilian pemphigus [fogo selvagem]
    L10.4  Pemphigus erythematosus
    L10.5  Drug-induced pemphigus
    L10.8  Other pemphigus
    L10.9  Pemphigus, unspecified
  L11  Other acantholytic disorders
    L11.0  Acquired keratosis follicularis
    L11.1  Transient acantholytic dermatosis [Grover]
    L11.8  Other specified acantholytic disorders
    L11.9  Acantholytic disorder, unspecified
  L12  Pemphigoid
    L12.0  Bullous pemphigoid
    L12.1  Cicatricial pemphigoid
    L12.2  Chronic bullous disease of childhood
    L12.3  Acquired epidermolysis bullosa
    L12.8  Other pemphigoid
    L12.9  Pemphigoid, unspecified
  L13  Other bullous disorders
    L13.0  Dermatitis herpetiformis
    L13.1  Subcorneal pustular dermatitis
    L13.8  Other specified bullous disorders
    L13.9  Bullous disorder, unspecified
  L14  Bullous disorders in diseases classified elsewhere
L20-L30  Dermatitis and eczema
  L20  Atopic dermatitis
    L20.0  Besnier prurigo
    L20.8  Other atopic dermatitis
    L20.9  Atopic dermatitis, unspecified
  L21  Seborrhoeic dermatitis
    L21.0  Seborrhoea capitis
    L21.1  Seborrhoeic infantile dermatitis
    L21.8  Other seborrhoeic dermatitis
